Reaction: alpha-D-glucose 6-phosphate (MNXM1105855) = alpha-D-glucose 1-phosphate (MNXM1364214)
Mass and charge balanced.

The same reaction in each source database:
- KEGG: D-Glucose 1-phosphate <=> alpha-D-Glucose 6-phosphate
- Rhea: alpha-D-glucose 1-phosphate = alpha-D-glucose 6-phosphate
- SABIO-RK: alpha-D-Glucose 1-phosphate = alpha-D-Glucose 6-phosphate
- ModelSEED: Glucose-1-phosphate = alpha-D-Glucose 6-phosphate

Names: alpha-D-glucose 1-phosphate 1,6-phosphomutase; phosphoglucose mutase; PHOSPHOGLUCMUT-RXN.d; Phosphoglucomutase; alpha-D-glucose 1,6-phosphomutase; glucose phosphomutase; rxn516_m; phosphoglucomutase (alpha-D-glucose-1,6-bisphosphate-dependent); phosphoglucomutase (glucose-cofactor); phosphomannomutase
EC numbers: 5.4.2.2 (phosphoglucomutase (alpha-D-glucose-1,6-bisphosphate-dependent)); 5.4.2.5 (phosphoglucomutase (glucose-cofactor)); 5.4.2.8 (phosphomannomutase)
Source identifiers: KEGG R00959, Rhea 23536, SABIO-RK 9261, ModelSEED rxn20583, ModelSEED rxn33571
MetaNetX MNXR145963
